Pathway figure: Understanding the Emerging Link Between Circadian Rhythm, Nrf2 Pathway, and Breast Cancer to Overcome Drug Resistance
Paper: Understanding the Emerging Link Between Circadian Rhythm, Nrf2 Pathway, and Breast Cancer to Overcome Drug Resistance. Supriya Bevinakoppamath, et al. Front Pharmacol. 2021;12:719631. PMC8807567, F1
Automatic matches of the figure's words to Homo sapiens gene names (unchecked): CLOCK, BMAL1, DBP

Caption: Molecular mechanism of the circadian clock and its physiological regulations: In the primary TTFL, as light strikes the retina, the impulses are routed by RHT in the SCN. The signals from the central clocks produced by SCN are transmitted to the peripheral organs as hormonal and neuronal signals, and as circadian outputs, several physiological functions are controlled. In the cytoplasm, CKIε and MAPK phosphorylate CLOCK and BMAL1. In the nucleus CLOCK/BMAL1 heterodimer binds to the Per, Cry, and other circadian genes through the E-box element present on the DNA and activates the transcription of these genes. PER and CRY proteins translocate to the cytoplasm and repress their transcription by interacting with CLOCK/BMAL1 heterodimer.DBP protein binds to the DBP binding site of the Per, Cry, and other circadian genes thus activating the transcription. The secondary TTFL is primarily regulated by transcriptional activation of the RORs and suppression of REV-ERBα. REV-ERBα binds to the ROR elements in the BMAL1 promoter, suppressing BMAL1 transcription, to guide the rhythmic oscillation of BMAL1. RORa and RORb which bind to the RORE, on the other hand, activate BMAL1 expression. E4bp4 activated by REV-ERBα represses the DBP. Abbreviations: BMAL1, Bone Muscle Arnt-like protein 1; CLOCK, Circadian Locomotor Output Cycles Kaput; CKIε, Casein Kinase ε; CRY, Cryptochrome; DBP, D-Box binding protein; E4bp4, E4 Binding Protein 4; MAPK, Mitogen-Activated Protein Kinase; PER, Period; REV-ERBα/NR1D1, Nuclear receptor subfamily 1, group D, member 1; RHT, Retinohypothalamic Tract; ROR, Retinoic acid receptor-related Orphan Receptor; RRE, ROR Responding Element; SCN, Suprachiasmatic Nucleus; TTFL, Transcription/Translational Feedback Loop.
